Cartilage-associated protein (gene CRTAP, UniProt O75718, HMDBP14083)

Organism: Homo sapiens
Specific function: Necessary for efficient 3-hydroxylation of fibrillar collagen prolyl residues.

Associated metabolites
Prolyl

Gene Ontology
Biological process: peptidyl-proline hydroxylation to 3-hydroxy-L-proline; negative regulation of post-translational protein modification; chaperone-mediated protein folding; spermatogenesis; protein stabilization; collagen fibril organization
Cellular component: protein-containing complex; endoplasmic reticulum lumen; extracellular space; endoplasmic reticulum

References
PMID 14702039, PMID 15489334, PMID 21269460, PMID 25944712, PMID 10702664, PMID 17055431, PMID 21955071, PMID 18566967, PMID 19550437